# DAPK3 (death associated protein kinase 3)

Organism: Homo sapiens
Source: PhosphoSitePlus kinase-substrate dataset
Notation: residue and position, then seven residues on each side, with modifiable residues in lower case

Substrates (12):
- MDM2 (MDM2 proto-oncogene): S186 RQRkRHksDsIsLsF (in vitro); S166 SsRRRAIsEtEENsD (in vitro)
- MYL9 (myosin light chain 9): T19 KKRPQRAtsNVFAMF (in vivo); S20 KRPQRAtsNVFAMFD (in vivo)
- MYL12B (myosin light chain 12B): S20 KRPQRAtsNVFAMFD (in vivo and in vitro); T19 KKRPQRAtsNVFAMF (in vivo and in vitro)
- CDC14A (cell division cycle 14A): S484 INSRLASsLGNLNAA (in vivo)
- CDKN1A (cyclin dependent kinase inhibitor 1A): T145 QGRkRRQtsMTDFyH (in vivo and in vitro)
- LMO7 (LIM domain 7): S863 LKNLKRRsQFFEQGS (in vivo and in vitro)
- DAPK3 (death associated protein kinase 3): T306 tTRLkEytIksHssL (in vitro); S311 EytIksHssLPPNNS (in vitro); T180 EFKNIFGtPEFVAPE in Pkinase (in vitro); T225 LGETKQEtLTNISAV in Pkinase (in vitro); T265 KDPKRRMtIAQSLEH in Pkinase (in vitro); T299 PERRRLKtTRLkEyt (in vitro)
- TRIP12 (thyroid hormone receptor interactor 12): S312 STKkRsEsPPAELPs (in vitro)
- RPL13A (ribosomal protein L13a): S77 PYHFrAPsRIFWRTV in Ribosomal_L13 (in vivo and in vitro)
- BECN1 (beclin 1): S90 IPPARMMstEsANsF (in vivo and in vitro)
- TP53 (tumor protein p53): S20 PLsQEtFsDLWkLLP in P53_TAD (in vitro)
- PPP1R14A (protein phosphatase 1 regulatory inhibitor subunit 14A): S12 rLGKRVLsKLQsPSr in PP1_inhibitor (in vitro); T38 QkRHARVtVkYDRRE in PP1_inhibitor (in vitro)
